Pla2g2f (MGI:MGI:1349661)
Organism: Mus musculus
Type: Gene Ontology causal activity model

Annotated activities:
- Pla2g2f has A2-type glycerophospholipase activity [direct assay: PMID 16931517]
- Pla2g2f acts causally upstream of or within phospholipid metabolic process [direct assay: PMID 16931517]
- Pla2g2f acts causally upstream of or within negative regulation of T cell proliferation [direct assay: PMID 16931517]